# hydrogenase nickel incorporation protein HypB
KEGG ortholog K04652
Symbol: hypB

Functional classification
* KEGG Orthology (KO) > Brite Hierarchies > Protein families: genetic information processing > Chaperones and folding catalysts
* Chaperones and folding catalysts > Other chaperones and cochaperones > Others

Genes in model organisms
* Escherichia coli K-12 MG1655: hypB
* Synechocystis sp. PCC 6803: hypB

Cross-references
* COG: COG0378

References
* Hansel A et al. Cloning and characterisation of a hyp gene cluster in the filamentous cyanobacterium Nostoc sp. strain PCC 73102. FEMS Microbiol Lett 201:59-64 (2001) doi:10.1111/j.1574-6968.2001.tb10733.x
